2,4-decadienal
Bos taurus, Comparative Toxicogenomics Database, MeSH C057349

2,4-decadienal affects the metabolism of protein:
- PAEP (PMID 17226935)
